A mathematical model

Component x
  values: x = 2
  d(x)/dtime = {a1 / (k1 + y) - b1 * x if time >= 0 and time < 10000; a1 / (k1 + y) - b1 * x + kp if time >= 10000 and time < 10360; a1 / (k1 + y) - b1 * x if time >= 10360 and time < 11440; a1 / (k1 + y) - b1 * x + kp if time >= 11440 and time < 11800; a1 / (k1 + y) - b1 * x if time >= 11800 and time < 12880; a1 / (k1 + y) - b1 * x + kp if time >= 12880 and time < 13240; a1 / (k1 + y) - b1 * x if time >= 13240 and time < 14320; a1 / (k1 + y) - b1 * x + kp if time >= 14320 and time < 14680; a1 / (k1 + y) - b1 * x if time >= 14680 and time < 15760; a1 / (k1 + y) - b1 * x + kp if time >= 15760 and time < 16120}
Component y
  values: y = 1
  d(y)/dtime = epsilon * ((a2 + a3 * x) * y * z / (k2 + x^2) - b2 * y)
Component z
  values: z = 0.15
  d(z)/dtime = epsilon * delta * (a4 * x - (a5 * x * z / (k3 + x) + b3 * z))
Component model_parameters
  values: epsilon = 0.1, delta = 0.9, a1 = 0.05, a2 = 0.009, a3 = 0.675, a4 = 0.01, a5 = 0.005, b1 = 0.1, b2 = 0.3, b3 = 0.01, k1 = 0.1, k2 = 0.5, k3 = 0.025, kp = 0.5

This is Modeling of bone formation and resorption mediated by parathyroid hormone: response to estrogen/PTH therapy (CellML model, repository ModelEngineering/ExplorerSB).

Publication: PMID 12753937

This CellML model represents the second model from the published paper (eqs 35-37). This model builds on the core model (which describes changes in the concentration of PTH, the number of osteoclasts and the number of osteoblasts) by considering the effects of exogenous PTH administration - in this particular case pulsatile, for a period of 6 hours in an interval of 1 day. The model runs in OpenCell to recreate the published results (figure 6b). The units are all dimensionless (in accordance with the published paper) and are therefore consistent. However a dimensionless time does mean that the model will not run in COR.
ABSTRACT: Bone, a major reservoir of body calcium, is under the hormonal control of the parathyroid hormone (PTH). Several aspects of its growth, turnover, and mechanism, occur in the absence of gonadal hormones. Sex steroids such as estrogen, nonetheless, play an important role in bone physiology, and are extremely essential to maintain bone balance in adults. In order to provide a basis for understanding the underlying mechanisms of bone remodeling as it is mediated by PTH, we propose here a mathematical model of the process. The nonlinear system model is then utilized to study the temporal effect of PTH as well as the action of estrogen replacement therapy on bone turnover. Analysis of the model is done on the assumption, supported by reported clinical evidence, that the process is characterized by highly diversified dynamics, which warrants the use of singular perturbation arguments. The model is shown to exhibit limit cycle behavior, which can develop into chaotic dynamics for certain ranges of the system's parametric values. Effects of estrogen and PTH administrations are then investigated by extending on the core model. Analysis of the model seems to indicate that the paradoxical observation that intermittent PTH administration causes net bone deposition while continuous administration causes net bone loss, and certain other reported phenomena may be attributed to the highly diversified dynamics which characterizes this nonlinear remodeling process.
The original paper reference is cited below:
Modeling of bone formation and resorption mediated by parathyroid hormone: response to estrogen/PTH therapy, Chontita Rattanakul, Yongwimon Lenbury, Nateetip Krishnamara, and David J. Wollkind, 2003,BioSystems, 70, 55-72. PubMed ID: 12753937